Pathway: L-proline biosynthesis
Organism: Mycolicibacterium vanbaalenii (strain DSM 7251 / JCM 13017 / BCRC 16820 / KCTC 9966 / NRRL B-24157 / PYR-1) (Mycobacterium vanbaalenii)

Class: Amino-acid biosynthesis

Sub-pathway: L-glutamate 5-semialdehyde from L-glutamate
Step 1 of 2: Glutamate 5-kinase, gene proB (Mvan_3943), UniProt A1TC20, EC 2.7.2.11
  L-glutamate + ATP = L-glutamyl 5-phosphate + ADP [RHEA:14877]
  Location: Cytoplasm
  Function: Catalyzes the transfer of a phosphate group to glutamate to form L-glutamate 5-phosphate.
  Evidence for the pathway: by sequence model
Step 2 of 2: Gamma-glutamyl phosphate reductase, gene proA (Mvan_3934), UniProt A1TC11, EC 1.2.1.41
  L-glutamate 5-semialdehyde + phosphate + NADP(+) = L-glutamyl 5-phosphate + NADPH + H(+) [RHEA:19541]
  Location: Cytoplasm
  Evidence for the pathway: by sequence model
